Left side:
- D-xylotriose [β-D-Xylp-(1→4)-β-D-Xylp-(1→4)-D-Xylp]: CHEBI:62783; formula C15H26O13, charge 0; SMILES OC1OC[C@@H](O[C@@H]2OC[C@@H](O[C@@H]3OC[C@@H](O)[C@H](O)[C@H]3O)[C@H](O)[C@H]2O)[C@H](O)[C@H]1O
- O2 [dioxygen]: CHEBI:15379; formula O2, charge 0; SMILES O=O
Right side:
- D-xylotriono-1,5-lactone: CHEBI:143164; formula C15H24O13, charge 0; SMILES O=C1OC[C@@H](O[C@@H]2OC[C@@H](O[C@@H]3OC[C@@H](O)[C@H](O)[C@H]3O)[C@H](O)[C@H]2O)[C@H](O)[C@H]1O
- H2O2 [hydrogen peroxide]: CHEBI:16240; formula H2O2, charge 0; SMILES OO
Reaction SMILES (left to right): OC1OC[C@@H](O[C@@H]2OC[C@@H](O[C@@H]3OC[C@@H](O)[C@H](O)[C@H]3O)[C@H](O)[C@H]2O)[C@H](O)[C@H]1O.O=O>>O=C1OC[C@@H](O[C@@H]2OC[C@@H](O[C@@H]3OC[C@@H](O)[C@H](O)[C@H]3O)[C@H](O)[C@H]2O)[C@H](O)[C@H]1O.[H]OO[H]
Status: approved, chemically balanced.

Enzymes curated in Swiss-Prot (1 proteins, 1 organisms):
- Thermothelomyces thermophilus (strain ATCC 42464 / BCRC 31852 / DSM 1799) (Sporotrichum thermophile): xylO, Xylooligosaccharide oxidase (G2QG48; experimental; PMID:27629413)

Literature: PMID:27629413

These participants make up RHEA:59636: D-xylotriose + O2 = D-xylotriono-1,5-lactone + H2O2
